Tnrc6c (MGI:MGI:2443265)
Organism: Mus musculus
Type: Gene Ontology causal activity model

Annotated activities:
- Tnrc6c acts causally upstream of or within embryonic hemopoiesis [PMID 22187428]
- Tnrc6c has no recorded molecular function [GO_REF:0000015]
- Tnrc6c acts causally upstream of or within endoderm development [PMID 22187428]
- Tnrc6c acts causally upstream of or within lung saccule development [PMID 28811219]
- Tnrc6c acts causally upstream of or within transforming growth factor beta receptor signaling pathway (occurs in cellular_component; occurs in lung) [PMID 28811219]
- Tnrc6c acts causally upstream of or within endoderm formation [PMID 22187428]
- Tnrc6c acts causally upstream of or within regulation of miRNA-mediated gene silencing [PMID 22187428]
- Tnrc6c acts causally upstream of or within embryonic organ development [PMID 22187428]